Organism: Psychrobacter arcticus (strain DSM 17307 / VKM B-2377 / 273-4)

Sub-pathway: phosphatidylethanolamine from CDP-diacylglycerol
Step 2 of 2: Phosphatidylserine decarboxylase proenzyme, gene psd (Psyc_1925), UniProt Q4FQD5, EC 4.1.1.65
  a 1,2-diacyl-sn-glycero-3-phospho-L-serine + H(+) = a 1,2-diacyl-sn-glycero-3-phosphoethanolamine + CO2 [RHEA:20828]
  Cofactors: pyruvate
  Location: Cell membrane; Peripheral membrane protein
  Function: Catalyzes the formation of phosphatidylethanolamine (PtdEtn) from phosphatidylserine (PtdSer).
  Evidence for the pathway: by sequence model

Pathway: phosphatidylethanolamine biosynthesis (phospholipid metabolism) in Psychrobacter arcticus (strain DSM 17307 / VKM B-2377 / 273-4).
